One subsystem of Larocque2014 - Metabolic reconstruction of Clostridium difficile pathogenic strain 630 (iMLTC806cdf) (BioModels MODEL1409240004), a genome-scale metabolic model of Clostridioides difficile 630: 26 reactions.

reaction | equation | compartment | EC | gene rule | PMID
V-type sodium ATP synthase | phosphate [cytosol] + ADP [cytosol] + Na+ [extracellular] → H2O [cytosol] + ATP [cytosol] + Na+ [cytosol] | several | 3.6.3.15 | - | -
oxaloacetate carboxy-lyase | oxaloacetate ⇌ pyruvate + CO2 | cytosol | 1.1.1.38, 1.1.1.40, 4.1.1.3 | - | -
pyruvate:NAD+ 2-oxidoreductase | pyruvate + coenzyme A + NAD+ → acetyl-CoA + CO2 + NADH + H+ | cytosol | 1.2.4.1, 1.8.1.4, 2.3.1.12 | - | -
acetyl-CoA carboxylase | acetyl-CoA + ATP + H+ + bicarbonate → phosphate + ADP + malonyl-CoA | cytosol | 6.4.1.2 | - | -
acetyl:succinate CoA-transferase | acetyl-CoA + succinate → succinyl-CoA + acetate | cytosol | - | - | -
acetate kinase | ADP + acetylphosphate ⇌ ATP + acetate | cytosol | 2.7.2.1 | - | -
ATP:pyruvate,phosphate phosphotransferase | pyruvate + phosphate + ATP → phosphoenolpyruvate + diphosphate + AMP | cytosol | 2.7.9.1 | - | -
oxaloacetate:phosphate carboxy-lyase | phosphate + oxaloacetate ⇌ phosphoenolpyruvate + H+ + bicarbonate | cytosol | 4.1.1.31 | - | -
pyruvate, water dikinase | pyruvate + H2O + ATP → phosphoenolpyruvate + phosphate + AMP | cytosol | 2.7.9.2 | - | -
(R)-3-amino-2-methylpropanoate:pyruvate aminotransferase | pyruvate + (R)-3-amino-2-methylpropanoate ⇌ L-alanine + 2-methyl-3-oxopropanoate | cytosol | 2.6.1.40 | - | -
D-lactate dehydrogenase | pyruvate + NADH + H+ → NAD+ + (R)-lactate | cytosol | 1.1.1.28 | - | -
lactate:ubiquinone-8 2-oxidoreductase | (R)-lactate + ubiquinone-8 → pyruvate + ubiquinol-8 | cytosol | 1.1.-.- | - | -
pyruvate formate-lyase | pyruvate + coenzyme A → acetyl-CoA + formate | cytosol | 2.3.1.54 | - | -
(R)-2-hydroxy-acid:acceptor 2-oxidoreductase | oxidized electron acceptor + (R)-lactate ⇌ pyruvate + reduced electron acceptor | cytosol | 1.1.99.6 | - | -
3-mercaptopyruvate:cyanide sulfurtransferase | hydrogen cyanide + 3-mercaptopyruvate ⇌ pyruvate + thiocyanate | cytosol | 2.8.1.2 | - | -
lactate racemase | (S)-lactate ⇌ (R)-lactate | cytosol | 5.1.2.1 | - | -
lactate:menaquinone 2-oxidoreductase | (R)-lactate + menaquinone → pyruvate + menaquinol | cytosol | 1.1.-.- | - | -
fumarate reductase | menaquinol + fumarate → menaquinone + succinate | cytosol | 1.3.5.4 | - | -
(S)-lactaldehyde dehydrogenase | H2O + NAD+ + (S)-lactaldehyde ⇌ NADH + H+ + (S)-lactate | cytosol | 1.2.1.22 | - | -
ATP synthase | phosphate [cytosol] + ADP [cytosol] + 3 H+ [extracellular] → H2O [cytosol] + ATP [cytosol] + 3 H+ [cytosol] | several | 3.6.3.14 | - | -
acetoacetate decarboxylase | acetoacetate → CO2 + acetone | cytosol | 4.1.1.4 | - | -
malate dehydrogenase (oxaloacetate-decarboxylating) (NAD+) | NAD+ + (S)-malate → pyruvate + CO2 + NADH + H+ | cytosol | 1.1.1.38 | - | -
methylglyoxal synthase | dihydroxyacetone phosphate ⇌ phosphate + methylglyoxal | cytosol | 4.2.3.3 | - | -
methylglyoxalase | glutathione + methylglyoxal → S-lactoyl-glutathione | cytosol | 4.4.1.5 | - | -
S-lactoyl-glutathione hydrolase | H2O + S-lactoyl-glutathione → glutathione + (R)-lactate | cytosol | 3.1.2.6 | - | -
pyruvaldehyde:NAD+ oxidoreductase | H2O + NAD+ + methylglyoxal → pyruvate + NADH + H+ | cytosol | 1.2.1.3 | - | -

Subsystem: Pyruvate metabolism